Causal activity model. Organism: Mus musculus.

1. 5'-nucleotidase activity, enabled by Nt5c [direct assay: PMID 10681516, PMID 6301357]
   occurs in: cytosol [GO_REF:0000008]
   part of: UMP catabolic process [PMID 10681516]
   provides input for step 4 (Upp1 uridine phosphorylase activity) [direct assay: PMID 10681516]; step 3 (Upp2 uridine phosphorylase activity) [direct assay: PMID 10681516]
2. 5'-nucleotidase activity, enabled by Nt5c3 [sequence orthology: GO_REF:0000008]
   occurs in: cytosol [GO_REF:0000008]
   part of: UMP catabolic process [GO_REF:0000008]
   provides input for step 4 (Upp1 uridine phosphorylase activity) [sequence orthology: GO_REF:0000008]; step 3 (Upp2 uridine phosphorylase activity) [sequence orthology: GO_REF:0000008]
3. uridine phosphorylase activity, enabled by Upp2 [direct assay: PMID 14715930]
   occurs in: cytosol [PMID 14715930]
   part of: UMP catabolic process [PMID 14715930]
   provides input for step 5 (Dpyd dihydropyrimidine dehydrogenase (NADP+) activity) [direct assay: PMID 14715930]
4. uridine phosphorylase activity, enabled by Upp1 [direct assay: PMID 14715930, PMID 7744869]
   occurs in: cytosol [PMID 14715930]
   part of: UMP catabolic process [PMID 14715930, PMID 7744869]
   provides input for step 5 (Dpyd dihydropyrimidine dehydrogenase (NADP+) activity) [direct assay: PMID 7744869]
5. dihydropyrimidine dehydrogenase (NADP+) activity, enabled by Dpyd [direct assay: PMID 5472365]
   occurs in: cytosol [PMID 5472365]
   part of: UMP catabolic process [PMID 5472365]
   provides input for step 6 (Dpys dihydropyrimidinase activity) [direct assay: PMID 5472365]
6. dihydropyrimidinase activity, enabled by Dpys [direct assay: PMID 5472365]
   occurs in: cytosol [PMID 5472365]
   part of: UMP catabolic process [PMID 5472365]
   provides input for step 7 (Upb1 beta-ureidopropionase activity) [direct assay: PMID 5472365]
7. beta-ureidopropionase activity, enabled by Upb1 [direct assay: PMID 5472365]
   occurs in: cytosol [PMID 5472365]
   part of: UMP catabolic process [PMID 5472365]
   provides input for step 8 (transporter activity) [direct assay: PMID 5472365]
8. transporter activity
   provides input for step 9 (Agxt2 beta-alanine:pyruvate transaminase activity) [direct assay: PMID 5472365]
9. beta-alanine:pyruvate transaminase activity, enabled by Agxt2 [direct assay: PMID 27062388]
   occurs in: mitochondrion

Gene products: Agxt2, Dpyd, Dpys, Nt5c, Nt5c3, Upb1, Upp1, Upp2

Model: UMP catabolic process (Mouse)